Organism: Homo sapiens
Source: HGNC, mainclass

Members (11):
COL11A1, COL11A2, COL1A1, COL1A2, COL24A1, COL27A1, COL2A1, COL3A1, COL5A1, COL5A2, COL5A3

Category: Fibrillar collagens